Caption: Biosynthetic pathway of (+)-limonene and (+)-carvone in fruits of caraway.
Paper: Biosynthesis of the Monoterpenes Limonene and Carvone in the  Fruit of Caraway  . Harro J. Bouwmeester, et al. Plant Physiol. 1998 Jul;117(3):901-912. PMC34944, F1
Pathway figure: Biosynthetic pathway of (+)-limonene and  (+)-carvone in fruits of caraway
